One subsystem of RECON1, a genome-scale metabolic model of Homo sapiens: 1 reaction and 1 gene.

1. L-Phenylalanine,tetrahydrobiopterin:oxygen oxidoreductase (4-hydroxylating)
   O2 + L-Phenylalanine + Tetrahydrobiopterin → Tetrahydrobiopterin-4a-carbinolamine + L-Tyrosine  (cytosol)
   Genes: PAH

Subsystem: Tyr, Phe, Trp Biosynthesis